Kinetic measurements of one enzymatic reaction
Escherichia coli: beta-lactamase (EC 3.5.2.6), bla (Q8KSA6). Source: Molecular and kinetic comparison of the novel extended-spectrum beta-lactamases CTX-M-25 and CTX-M-26 (PMID 15561863).
  - forward direction; recombinant; pH 7, 37 °C; kcat 8.2 s^-1, Km(Ticaracillin) 2.3e-06 M, kcat/Km(Ticaracillin) 3.5e+06 M^-1 s^-1
Klebsiella pneumoniae: beta-lactamase (EC 3.5.2.6), blaCTX-M-26 (Q8GD10). Source: Molecular and kinetic comparison of the novel extended-spectrum beta-lactamases CTX-M-25 and CTX-M-26 (PMID 15561863).
  - forward direction; recombinant; pH 7, 37 °C; kcat/Km(Ticaracillin) 3e+06 M^-1 s^-1, kcat 84 s^-1, Km(Ticaracillin) 2.7e-05 M

Reaction: H2O + Ticaracillin <-> Substituted beta-amino acid (SABIO-RK)